RHEA:54944: 3-oxo-(5Z)-dodecenoyl-[ACP] + NADPH + H(+) = (3R)-hydroxy-(5Z)-dodecenoyl-[ACP] + NADP(+)

Left side:
- 3-oxo-(5Z)-dodecenoyl-[ACP]: GENERIC:14042; reactive part O-[S-3-oxo-(5Z-dodecenoylpantetheine)-4'-phosphoryl]-L-serine residue (CHEBI:138410)
- NADPH [NADPH(4−)]: CHEBI:57783; formula C21H26N7O17P3, charge -4; SMILES NC(=O)C1=CN([C@@H]2O[C@H](COP(=O)([O-])OP(=O)([O-])OC[C@H]3O[C@@H](n4cnc5c(N)ncnc54)[C@H](OP(=O)([O-])[O-])[C@@H]3O)[C@@H](O)[C@H]2O)C=CC1
- H(+) [hydron]: CHEBI:15378; formula H, charge 1; SMILES [H+]
Right side:
- (3R)-hydroxy-(5Z)-dodecenoyl-[ACP]: GENERIC:14043; reactive part O-[S-(3R)-hydroxy-(5Z)-dodecenoylpantetheine-4'-phosphoryl]-L-serine residue (CHEBI:138411)
- NADP(+) [NADP(3−)]: CHEBI:58349; formula C21H25N7O17P3, charge -3; SMILES NC(=O)c1ccc[n+]([C@@H]2O[C@H](COP(=O)([O-])OP(=O)([O-])OC[C@H]3O[C@@H](n4cnc5c(N)ncnc54)[C@H](OP(=O)([O-])[O-])[C@@H]3O)[C@@H](O)[C@H]2O)c1
Reaction SMILES (left to right): *N[C@@H](COP(=O)([O-])OCC(C)(C)[C@@H](O)C(=O)NCCC(=O)NCCSC(=O)CC(=O)C/C=C\CCCCCC)C(*)=O.NC(=O)C1=CN([C@@H]2O[C@H](COP(=O)([O-])OP(=O)([O-])OC[C@H]3O[C@@H](N4C=NC5=C4N=CN=C5N)[C@H](OP(=O)([O-])[O-])[C@@H]3O)[C@@H](O)[C@H]2O)C=CC1.[H+]>>*N[C@@H](COP(=O)([O-])OCC(C)(C)[C@@H](O)C(=O)NCCC(=O)NCCSC(=O)C[C@H](O)C/C=C\CCCCCC)C(*)=O.NC(=O)C1=CC=C[N+]([C@@H]2O[C@H](COP(=O)([O-])OP(=O)([O-])OC[C@H]3O[C@@H](N4C=NC5=C4N=CN=C5N)[C@H](OP(=O)([O-])[O-])[C@@H]3O)[C@@H](O)[C@H]2O)=C1
Status: approved, chemically balanced.

Literature: PMID:8910376
